Ortholog: Rho GTPase-activating protein 4
KEGG ortholog K20122
Symbol: ARHGAP4

Functional classification
- KEGG Orthology (KO) > Brite Hierarchies > Protein families: genetic information processing > Membrane trafficking
- Membrane trafficking > Endocytosis > Bin/Amphiphysin/Rvs (BAR) family proteins > F-BAR proteins
- Membrane trafficking > Others > Rho GTPase associated proteins > Rho GTPase-activating proteins

Genes in model organisms
- Homo sapiens (human): ARHGAP4
- Mus musculus (house mouse): Arhgap4
- Rattus norvegicus (rat): Arhgap4
- Danio rerio (zebrafish): arhgap4a

Cross-references
- GO: 0005070 0005096

References
- Demura M et al. Two novel types of contiguous gene deletion of the AVPR2 and ARHGAP4 genes in unrelated Japanese kindreds with nephrogenic diabetes insipidus. Hum Mutat 19:23-9 (2002) doi:10.1002/humu.10011
